Vegfb (MGI:MGI:106199)
GO-CAM causal activity model. Organism: Mus musculus.

Annotated activities:
- Vegfb has identical protein binding; input Vegfb [PMID 8702615]
- Vegfb acts causally upstream of or within coronary vasculature development [PMID 10666423]
- Vegfb acts causally upstream of or within cardiac muscle contraction [PMID 10666423]
- Vegfb acts causally upstream of or within protein O-linked glycosylation [PMID 8702615]
- Vegfb acts causally upstream of or within heart development [PMID 10666423]
- Vegfb has protein binding [PMID 8702615]
Other statements:
- Vegfb (located in extracellular region) [PMID 8702615]
- Vegfb (located in intracellular anatomical structure) [PMID 8702615]